Iron-sulfur cluster biosynthesis in Clostridium botulinum (strain ATCC 19397 / Type A)

Class: Cofactor biosynthesis

Member: Cysteine desulfurase IscS, gene iscS (CLB_2509), UniProt A7FWJ9, EC 2.8.1.7
  (sulfur carrier)-H + L-cysteine = (sulfur carrier)-SH + L-alanine [RHEA:43892]
  Cofactors: pyridoxal 5'-phosphate
  Location: Cytoplasm
  Evidence for the pathway: by sequence model
